SLC25A22: pathway-derived functional interactions
Reactome functional interaction network. Organism: Homo sapiens.

- SLC25A22 is acted on by [activation] GUCA1A.